Caption: Mesophyll tissues of the late-stage flowers (blue) are source tissues for the photosynthetic (PS) production of sucrose (SUC). Sucrose and/or raffinose (SUC/RAF) are transported through glandular trichome stalks (yellow) to glandular trichome head sink tissue (orange) via yet unidentified mechanisms. Sugars in the glandular trichome heads are shunted into glycolysis (GLY) and the oxidative pentose phosphate pathway (OPP) to supply carbon to mitochondria and plastids. In mitochondria, catabolites enter the Krebs cycle (TCA) and respiratory chain (RES) for energy production. Resulting carbon dioxide is partially recycled through pep-carboxylase (PC) activity, and the ATP producedis used to generate proton gradients through ATPase activity and to drive primary active transport energised by ABC transporters (ABC). In plastids, catabolites can support terpenoid and cannabinoid biosynthesis (C/TBS) through the MEP pathway and, in case of cannabinoids, additionally through fatty acid metabolism (FAM). Stalks show PS and RES activity in addition to active detoxification (DETOX).
Paper: Characterization of the Cannabis sativa glandular trichome proteome. Lee James Conneely, et al. PLoS One. 2021;16(4):e0242633. PMC8016307, F8
Pathway figure: Characterization of the Cannabis sativa glandular trichome proteome
